GcvA (Glycine cleavage system transcriptional activator, gcvA, UniProt P0A9F6)

Organism: Escherichia coli K-12

Reactions it takes part in:
GcvA + Glycine =>  GcvA (GcvA DNA-binding transcriptional dual regulator)

Regulation:
GcvA inhibits (-) GcvA binding site

Function:
Regulatory protein for the glycine cleavage system operon (gcv). Mediates activation of gcv by glycine and repression by purines. GcvA is negatively autoregulated. Binds to three sites upstream of the gcv promoter.